# Cspg4 (chondroitin sulfate proteoglycan 4)

Organism: Rattus norvegicus
Source: PhosphoSitePlus regulatory sites

Modified sites with a known effect (2):
- T2256 phosphorylation: YLRKRNKtGKHDVQV | function: intracellular localization | process: cell motility, altered; cell adhesion, altered | PMID 15504744; 17591920
- T2314 phosphorylation: ELLQFCRtPNPALRN | function: intracellular localization | process: cell growth, altered | PMID 17591920

Protein type: Cell adhesion; Membrane protein, integral
UniProt: Q00657
